CRIP1: pathway-derived functional interactions
Reactome functional interaction network. Organism: Homo sapiens.

CRIP1 is acted on by [expression control] EP300.